A KEGG ortholog group

## Functional classification
KEGG Orthology (KO) > Brite Hierarchies > Protein families: genetic information processing > Transcription machinery
Transcription machinery > Prokaryotic type > Bacterial type > Other transcription-related factors > Transcription elongation factors

Name of this ortholog: transcription elongation factor GreB
KEGG ortholog K04760
Symbol: greB

## Genes in model organisms
Escherichia coli K-12 MG1655: greB
Pseudomonas aeruginosa PAO1: greB

## Cross-references
COG: COG0782

## References
Rutherford ST et al. Effects of DksA, GreA, and GreB on transcription initiation: insights into the mechanisms of factors that bind in the secondary channel of RNA polymerase. J Mol Biol 366:1243-57 (2007) PMID:17207814
Borukhov S et al. Transcript cleavage factors from E. coli. Cell 72:459-66 (1993) PMID:8431948
